Automatic matches of the figure's words to Homo sapiens gene names (unchecked): CYP24A1, SQLE, GSK3B, MDM2, SOAT2, SOAT1, MTOR, CTNNB1, DNMT3A, PTEN

Caption: Pathways regulated by SQLE. SQLE can activate multiple oncogenic pathways, such as PI3K/AKT/mTOR signaling and the ERK pathway, via cholesterol/cholesteryl ester accumulation. Knockdown of SQLE can also reduce calcitriol, the active metabolite of VitD3, leading to a reduction in cytochrome P450 family 24 subfamily A member 1 (CYP24A1) levels, which suppresses the phosphorylation and activation of ERK. The exhaustion of NADPH during the conversion of squalene to 2,3-epoxysqualene by SQLE can induce oxidative stress and subsequently activate DNA methyltransferase 3A (DNMT3A), leading to the epigenetic silencing of PTEN. Loss of PTEN activates AKT/mTOR pathways, contributing to SOAT-mediated cholesteryl ester accumulation and NAFLD-induced HCC. However, there is also a report that depletion of SQLE can dissociate GSK3β and p53 and upregulate Mdm2, promoting the degradation of p53 and activation of β-catenin in colorectal cancer.
Paper: Targeting the key cholesterol biosynthesis enzyme squalene monooxygenasefor cancer therapy. Yuheng Zou, et al. Front Oncol. 2022;12:938502. PMC9449579, F3
Pathway figure: Targeting the key cholesterol biosynthesis enzyme squalene monooxygenasefor cancer therapy
